CymR regulon
Bacillus pumilus SAFR-032, RegPrecise 3

Biological process: Cysteine metabolism
Effector: O-acetyl-L-serine; CysK, cysteine synthetase
Regulator family: Rrf2
Regulator locus tag: BPUM_2393
Regulog: CymR - Bacillales
Regulator type: Transcription factor
Regulation mode: repressor
Size: 14 genes in 4 operons
Method: comparative genomics reconstruction; positions are relative to the first gene's start codon

Regulated operons:
- cysK. Site: TtAaTaCaATaAAATTAcTcGGAgaTA at -40 (score 4.6). Genes: cysK (BPUM_0057): Cysteine synthase (EC 2.5.1.47).
- ydbM. Sites: TAAATCCTATAAGTAAAGTGTGTTTTA at -89 (score 5.5); TTATTCCGATTGGAAAAATCAGATATG at -61 (score 4.9). Genes: ydbM (BPUM_2341): Acyl-CoA dehydrogenase, short-chain specific (EC 1.3.99.2).
- yxeK-yxeL-yxeM-yxeN-yxeO-yxeP-yxeQ. Site: TAAAACCGATTAATTCAATCAGAAAAA at -84 (score 5.5). Genes: yxeK (BPUM_0345): Putative monooxygenase; yxeL (BPUM_0346): Putative acetyltransferase; yxeM (BPUM_0347): Amino acid ABC superfamily ATP binding cassette transporter, binding protein; yxeN (BPUM_0348): Amino acid ABC superfamily ATP binding cassette transporter, membrane protein; yxeO (BPUM_0349): Amino acid ABC superfamily ATP binding cassette transporter, ABC protein; yxeP (BPUM_0350): Uncharacterized hydrolase; yxeQ (BPUM_0351): Hypothetical protein.
- yrrT-mtn-mccA-mccB-yrhC. Site: TAAAACATACTATACGCATAGGAATAA at -51 (score 5.4). Genes: yrrT (BPUM_2363): SAM-dependent methyltransferase; mtn (BPUM_2362): 5'-methylthioadenosine nucleosidase (EC 3.2.2.16) / S-adenosylhomocysteine nucleosidase (EC 3.2.2.9); mccA (BPUM_2361): Cystathionine beta-synthase (EC 4.2.1.22); mccB (BPUM_2360): Cystathionine gamma-lyase (EC 4.4.1.1); yrhC (BPUM_2359): Hypothetical protein.
